MNXR204558: reaction in the MetaNetX namespace

Reaction: Dextrin (MNXM1560586) [side 1] = Dextrin (MNXM1560586) [side 2]
Mass and charge balanced. Transport between compartments.

The same reaction in each source database:
- VMH DEXTRINtex: Dextrin [extracellular] => Dextrin [periplasm]
